Regulon: HypR2 regulon
Organism: Roseovarius nubinhibens ISM
Source: RegPrecise 3
Regulator type: Transcription factor
Size: 4 genes in 3 operons
Method: comparative genomics reconstruction; positions are relative to the first gene's start codon
Biological process: Proline and 4-hydrohyproline utilization
Effector: 4-hydroxyproline
Regulator family: GntR/Others
Regulator locus tag: ISM_08245
Regulog: HypR2 - Rhodobacterales

Regulated operons:
Operon hypH
  Site: TTTTGGATACATTA at -59 (score 5.2)
  hypH (ISM_08240): Ketoglutarate semialdehyde dehydrogenase (EC 1.2.1.26) # hydroxy-L-proline-inducible
Operon hypR2
  Site: TAATGTATCCAAAA at -13 (score 5.2)
  hypR2 (ISM_08245): Predicted regulator for proline and hydrohyproline utilization, GntR family
Operon hypD-hypY
  Site: TTTTGTATCCATTA at -165 (score 5.2)
  hypD (ISM_08255): 1-pyrroline-4-hydroxy-2-carboxylate deaminase (EC 3.5.4.22) # predicted
  hypY (ISM_08250): Proline racemase /4-hydroxyproline epimerase (EC 5.1.1.8)
